A lipid-related gene of Mus musculus (LIPID MAPS Proteome Database).

EC Number: 2.4.1.-
Catalytic Activity: UDP-alpha-D-galactose + N-acetyl-beta-D- glucosaminyl-(1->3)-beta-D-galactosyl-(1->4)-beta-D-glucosyl- (1<->1)-ceramide = UDP + beta-D-galactosyl-(1->4)-N-acetyl-beta-D- glucosaminyl-(1->3)-beta-D-galactosyl-(1->4)-beta-D-glucosyl- (1<->1)-ceramide.
Catalytic Activity: UDP-alpha-D-galactose + N-acetyl-D-glucosamine = UDP + N-acetyllactosamine.
Cofactor: Name=Mn(2+); Xref=ChEBI:CHEBI:29035; Evidence={ECO:0000250};
Function: Responsible for the synthesis of complex-type N-linked oligosaccharides in many glycoproteins as well as the carbohydrate moieties of glycolipids. {ECO:0000250}.
Pathway: Protein modification; protein glycosylation.
Similarity: Belongs to the glycosyltransferase 7 family. {ECO:0000305}.
Subcellular Location: Golgi apparatus, Golgi stack membrane {ECO:0000250}; Single-pass type II membrane protein {ECO:0000250}. Note=Trans cisternae of Golgi stack. {ECO:0000250}.
KEGG pathways: Glycosaminoglycan biosynthesis - keratan sulfate
Reactome pathways: Keratan sulfate biosynthesis; N-Glycan antennae elongation
GO function: metal ion binding (IEA); N-acetyllactosamine synthase activity (IEA)
GO process: protein glycosylation (IEA)
GO component: Golgi apparatus (IEA); integral component of membrane (IEA)
Domains: Beta-1,4-galactosyltransferase; Galactosyltransferase, C-terminal; Galactosyltransferase, N-terminal; Nucleotide-diphospho-sugar transferases

Together, these records describe B4galt4, UDP-Gal:betaGlcNAc beta 1,4-galactosyltransferase, polypeptide 4 (Mus musculus).